Biopterins
Mus musculus, Comparative Toxicogenomics Database, MeSH D001708

Interactions in context:
- ABCC1 protein affects the abundance of Biopterins analog (PMID 17272743)
- ABCC1 protein affects the reaction [AGT protein results in decreased abundance of Biopterins analog] (PMID 17272743)
- AGT protein results in decreased abundance of Biopterins analog (PMID 17272743)
